Regulon: SCO6256 regulon
Organism: Streptomyces coelicolor A3(2)
Source: Abasy Atlas

Repressed targets (7):
- SCO2726: weak evidence
- SCO6976: weak evidence
- SCO6982: weak evidence
- SCO3217, transcriptional regulator: strong evidence
- SCO2652: strong evidence
- SCO6975: weak evidence
- actII-4 (SCO5085), actinorhodin cluster activator protein: weak evidence

Targets with no stated sign (8):
- SCO6256: strong evidence
- SCO6377: strong evidence
- SCO2727: strong evidence
- SCO6985: strong evidence
- SCO6978: strong evidence
- SCO6979: strong evidence
- SCO4237: strong evidence
- SCO4034, RNA polymerase sigma factor: strong evidence
